Dual aspects of GM-CSF immunomodulatory effects
Roles of GM-CSF in the Pathogenesis of Autoimmune Diseases: An Update. Noushin Lotfi, et al. Front Immunol. 2019;10:1265. PMC6593264, Figure 2

Dual aspects of GM-CSF immunomodulatory effects. GM-CSF-induced bone marrow-derived dendritic cells, which co-express OX40L and Jagged-1 (Jag-1), expand regulatory T cells (Tregs). Also, GM-CSF is associated with a selective expansion of CD11c+CD8a−, CD103+, CX3CR1−, and CD11c+,CD11b+ DCs. The interaction of GM-CSF with CD116 on Tregs and iNKT cells improves immune tolerance. Monocyte-derived dendritic cells (MoDCs) are generated in the presence of GM-CSF and IL-4. These cells are capable of producing pro-inflammatory cytokines such as TNFa, IL-6, and IL-12. GM-CSF induces the M1 macrophages phenotype that produces inflammatory cytokines. In addition, GM-CSF is an essential factor for the secretion of IL-23 by DCs in a CCR4- dependent pathway. Th1/Th17 cells are induced by IL-23, IL-1β in mice and IL-1 β, IL-12 in humans. Furthermore, CD8+ T cells also express GM-CSF and a subset of these cells, called Tc17, produce IL-17 cells, TNF-α, IFN-γ, IL-21, IL-22, and GM-CSF. Treg, Regulatory T cell; iNKT, Invariant natural killer T cells; Th1/Th17, T helper 1/17 cells; TNFa, Tumor necrosis factor alpha.

Candidate Homo sapiens genes, from OCR of the figure and alias matching: JAG1, CD33, CD40, CX3CR1, TH
